MNXR144411: subtilisin

Reaction: N-acetyl-L-tryptophan (MNXM1105825) + H(+) (MNXM1) + methanol (MNXM729799) = N-Acetyl-L-tryptophan methyl ester (MNXM168474) + H2O (WATER)
Mass and charge balanced.
EC numbers: 3.4.21.62 (subtilisin)

The same reaction in each source database:
- SABIO-RK 13694: H2O + N-Acetyl-L-tryptophan methyl ester = Methanol + N-Acetyl-L-tryptophan
